Pathway: IMP biosynthesis via de novo pathway
Organism: Bordetella petrii (strain ATCC BAA-461 / DSM 12804 / CCUG 43448 / CIP 107267 / Se-1111R)

Class: Purine metabolism

Sub-pathway: 5-amino-1-(5-phospho-D-ribosyl)imidazole from N(2)-formyl-N(1)-(5-phospho-D-ribosyl)glycinamide
Step 2 of 2: Phosphoribosylformylglycinamidine cyclo-ligase, gene purM (Bpet0825), UniProt A9I602, EC 6.3.3.1
  2-formamido-N(1)-(5-O-phospho-beta-D-ribosyl)acetamidine + ATP = 5-amino-1-(5-phospho-beta-D-ribosyl)imidazole + ADP + phosphate + H(+) [RHEA:23032]
  Location: Cytoplasm
  Evidence for the pathway: by sequence model

Sub-pathway: 5-amino-1-(5-phospho-D-ribosyl)imidazole-4-carboxamide from 5-amino-1-(5-phospho-D-ribosyl)imidazole-4-carboxylate
Step 1 of 2: Phosphoribosylaminoimidazole-succinocarboxamide synthase, gene purC (Bpet3598), UniProt A9HZF7, EC 6.3.2.6
  5-amino-1-(5-phospho-D-ribosyl)imidazole-4-carboxylate + L-aspartate + ATP = (2S)-2-[5-amino-1-(5-phospho-beta-D-ribosyl)imidazole-4-carboxamido]succinate + ADP + phosphate + 2 H(+) [RHEA:22628]
  Evidence for the pathway: by sequence model
